EC 3.4.24.66: choriolysin L (BRENDA)
Reaction: Hydrolysis of the inner layer of fish egg envelope. Also hydrolysis of casein and small molecule substrates such as succinyl-Leu-Leu-Val-Tyr-/-7-(4-methyl)coumarylamide
Class: Hydrolases > Acting on peptide bonds (peptidases) > Metalloendopeptidases
Synonyms: choriolysin L, chorionase, EHE, embryo-specific hatching enzyme, FLCE, LCE, Low choriolytic enzyme, medaka hatching enzyme, medaka low choriolytic enzyme, MLCE, More, Teleost hatching enzyme (component)

Protein in Oryzias latipes: medaka, teleost fish, orange-red variety [Yasumasu 1989, Yasumasu 1992a, Yasumasu 1992b]; studied in [Yasumasu 2004, Yasumasu 2010]; orange-red variety of medaka [Kawaguchi 2006]
Natural substrates and products in Oryzias latipes: Swollen chorion + H2O -> ? (i.e. inner layer of chorion that has been swollen by previous action of choriolysin H, EC 3.4.24.67, essential reaction in choriolysis, component of embryo-secreted hatching enzyme that digests egg envelope) [Yasumasu 1989]
Substrates and products in Oryzias latipes: Benzyloxycarbonyl-Phe-Arg 4-methylcoumarin 7-amide + H2O -> ? (hydrolysis at about 8% the rate of succinyl-Leu-Leu-Val-Tyr 4-methylcoumarin 7-amide) [Yasumasu 1989]; casein + H2O -> ? [Yasumasu 1989, Yasumasu 2004]; poor substrates are succinyl-Ala-Pro-Ala 4-methylcoumarin 7-amide, succinyl-Ala-Ala-Pro-Phe 4-methylcoumarin 7-amide, N-tert-butoxycarbonyl-Val-Pro-Arg 4-methylcoumarin 7-amide, N-tert-butoxycarbonyl-Leu-Ser-Thr-Arg 4-methylcoumarin 7-amide, N-tert-butoxycarbonyl-Leu-Thr-Arg 4-methylcoumarin 7-amide, N-tert-butoxycarbonyl-Gln-Arg-Arg 4-methylcoumarin 7-amide, N-tert-butoxycarbonyl-Val-Leu-Lys 4-methylcoumarin 7-amide, no substrates are intact chorion or Gly-Pro 4-methylcoumarin 7-amide [Yasumasu 1989]; Succinyl-Leu-Leu-Val-Tyr 4-methylcoumarin 7-amide + H2O -> ? (best substrate of peptidyl 4-methylcoumarin 7-amides) [Yasumasu 1989]; Swollen chorion + H2O -> ? (i.e. partially digested chorion) [Yasumasu 1989]; Swollen chorion + H2O -> ? [Yasumasu 1992a, Yasumasu 1992b]; chorion + H2O -> ? [Yasumasu 2004]; Suc-Leu-Leu-Val-Tyr-4-methylcoumarin-7-amide + H2O -> ? [Yasumasu 2004]; EVQPPDSPLSI + H2O -> EVQPPD + SPLSI (location: D387/S388 in ChgL (ZI-1,2). Specific activity: 136 nmol/30min/microgram enzyme) [Yasumasu 2010]; cleavage sites of HCE and LCE on the egg envelope that are primarily constructed of two groups of subunit proteins, ZI-1,2 and ZI-3, are determined. LCE cleaves the middle of the zona pellucida (ZP) domain of ZI-1,2, in addition to the upstream of the trefoil domain of ZI-1,2 and the ZP domain of ZI-3. This middle site is in the intervening sequence connecting two subdomains of the ZP domain. Cleaving this site results in the solubilization of the swollen egg envelope by the disruption of the filamentous structure that is formed by the non-covalent polymerization of ZP domains [Yasumasu 2010]; PGKNPNTPPIG + H2O -> PGKNPN + TPPIG (location: N220/T221 in ChgH (ZI-1,2). Specific activity: 23.9 nmol/30min/microgram enzyme) [Yasumasu 2010]; PKLFQDGKPSN + H2O -> PKLFQ + DGKPSN (location: Q136/D137 in ChgH (ZI-1,2). Specific activity: 0.2 nmol/30min/microgram enzyme) [Yasumasu 2010]; VPFEQRYPVPA + H2O -> VPFEQR + YPVPA (location: R73/Y74 in ChgL (ZI-3). Specific activity: 76.3 nmol/30min/microgram enzyme) [Yasumasu 2010]
Metals and ions in Oryzias latipes: Calcium (0.00538 mg/mg protein, inductively coupled plasma emission analysis) [Yasumasu 1989]; Magnesium (0.00164 mg/mg protein, inductively coupled plasma emission analysis) [Yasumasu 1989]; no cobalt, manganese or iron detected by inductively coupled plasma emission analysis [Yasumasu 1989]; Zinc (0.00124 mg/mg protein, inductively coupled plasma emission analysis) [Yasumasu 1989]; Zinc (Zn-binding motif) [Yasumasu 1992b]; Cu2+ (partly reactivates EDTA-inactivated apoenzyme) [Yasumasu 2004]; Zn2+ (reactivates EDTA-inactivated apoenzyme) [Yasumasu 2004]; Zn2+ (zinc endopeptidase) [Kawaguchi 2006]
Inhibitors (-) in Oryzias latipes: EDTA (0.5 mM, choriolytic and caseinolytic activity, 1 mM Zn2+ restores, 5 mM Cu2+ partially restores, not Ca2+ or Mg2+) [Yasumasu 1989]; no inhibition of caseinolytic activity by 1-10 mM IAA, monoiodoacetic acid or diisopropyl fluorophosphate [Yasumasu 1989]; EDTA (inhibits at 1 mM) [Yasumasu 2004]; not inhibited by DFP, iodoacetamide or iodoacetic acid [Yasumasu 2004]
KM in Oryzias latipes: 48 mM for EVQPPDSPLSI (pH 8.0, 30°C) [Yasumasu 2010]
Localisation in Oryzias latipes: soluble [Yasumasu 1989, Yasumasu 1992a]; secretory granule (at the periphery, immunocytochemical detection) [Yasumasu 1992a]
Source tissue in Oryzias latipes: hatching liquid (i.e. culture medium of blastulae) [Yasumasu 1989, Yasumasu 1992a]; hatching liquid (taken immediately after larvae hatched on the 6th day) [Yasumasu 1989]; embryo (prehatching embryo, 3 days old, embryo-secreted enzyme) [Yasumasu 1992a]; hatching gland [Yasumasu 1992a]; blastula [Yasumasu 1992b]; embryo [Yasumasu 2004, Yasumasu 2010]; hatching gland (colocalized with choriolysin H in the secretory granules) [Yasumasu 2004]; embryo (the enzyme is expressed only in pre-hatching embryos) [Kawaguchi 2006]
Subunits in Oryzias latipes: 1 * 25500, Oryzias latipes, SDS-PAGE [Yasumasu 1989]; monomer [Yasumasu 2004]
Molecular weight in Oryzias latipes: amino acid composition [Yasumasu 1989]; 25500 Da (1 * 25500, Oryzias latipes, SDS-PAGE) [Yasumasu 1989]; 23100 Da (Oryzias latipes, deduced from nucleotide sequence) [Yasumasu 1992b]; 25500 Da [Yasumasu 2004]
pH optimum in Oryzias latipes: pI: 9.8 [Yasumasu 1989]; 8.5 (caseinolytic activity) [Yasumasu 1989]; 8.6 (for caseinolytic activity) [Yasumasu 2004]; 8 (assay at) [Yasumasu 2010]
pH range in Oryzias latipes: 7-9 (about 50% of maximal caseinolytic activity at pH 6.5 and 8.9) [Yasumasu 1989]
Temperature optimum in Oryzias latipes: 30 °C (assay at) [Yasumasu 2010]
Cloning in Oryzias latipes: single copy of MLCE gene, DNA and amino acid sequence determination and analysis, genetic structure, sequence comparison and phylogenetic analysis [Kawaguchi 2006]
Purification in Oryzias latipes: from hatching liquid [Yasumasu 1989, Yasumasu 1992a]; partly purified by gel filtration and cation-exchange column [Yasumasu 2004]
Application in Oryzias latipes: degradation (first choriolysin H swells the inner layer of egg envelope by limited digestion, and then choriolysin L solubilizes the swollen part of it completely) [Yasumasu 2004]
Names used in Oryzias latipes: homologue of astacin [Yasumasu 1992b]; chorionase [Yasumasu 2004]; LCE [Yasumasu 2004, Yasumasu 2010]; Low choriolytic enzyme [Yasumasu 2004, Kawaguchi 2006]; choriolysin L [Kawaguchi 2006]; embryo-specific hatching enzyme [Kawaguchi 2006]; medaka hatching enzyme [Kawaguchi 2006]; medaka low choriolytic enzyme [Kawaguchi 2006]; MLCE [Kawaguchi 2006]; the enzyme is an astacin family zinc endopeptidase [Kawaguchi 2006]

Protein in Fundulus heteroclitus: studied in [Kawaguchi 2005, Kawaguchi 2010]
Substrates and products in Fundulus heteroclitus: casein + H2O -> ? [Kawaguchi 2005]; chorion + H2O -> ? (synergetic digestion by HCE and LCE) [Kawaguchi 2005]; EVLPLDNPPPA + H2O -> EVLPLD + NPPPA (specific activity: 8.66 nmol/min/microgram protein) [Kawaguchi 2010]; cleavage sites of FHCE and FLCE on egg envelope subunit proteins are determined by comparing the N-terminal amino acid sequences of digests with the sequences deduced from the cDNAs for egg envelope subunit proteins. FHCE and FLCE cleave different sites of the subunit proteins. FLCE cleaves the inside of the zona pellucida domain, the core structure of egg envelope subunit protein, to completely digest the FHCE swollen envelope [Kawaguchi 2010]; unfertilized egg envelope (UFE) is digested by one of the enzymes FHCE1/2 or FLCE [Kawaguchi 2010]; PSKRPEAPGVP + H2O -> PSKRPE + APGVP (specific activity: 0.56 nmol/min/microgram protein) [Kawaguchi 2010]; SVPVVRTSQAA + H2O -> SVPVVR + TSQAA (specific activity: 19.5 nmol/min/microgram protein) [Kawaguchi 2010]; VPFELRYPVPA + H2O -> VPFELR + YPVPA (specific activity: 10.36 nmol/min/microgram protein) [Kawaguchi 2010]; YPSKPQTPTET + H2O -> YPSKPQ + TPTET (specific activity: 2.71 nmol/min/microgram protein) [Kawaguchi 2010]
Source tissue in Fundulus heteroclitus: branchial arch (in stage 25 embryos, strong expression of LCE found in branchial arches) [Kawaguchi 2005]; embryo [Kawaguchi 2005, Kawaguchi 2010]; forebrain (in stage 19 embryos, LCE gene transcripts detected in a U-shaped cell mass at the anterior of the forebrain) [Kawaguchi 2005]; hatching gland [Kawaguchi 2005]
pH optimum in Fundulus heteroclitus: 8 (assay at) [Kawaguchi 2010]
Temperature optimum in Fundulus heteroclitus: 30 °C (assay at) [Kawaguchi 2010]
Cloning in Fundulus heteroclitus: inserted into a pGEM-T easy vector, cloning of full-length c-DNA by 5'- and 3'-RACE method [Kawaguchi 2005]
Names used in Fundulus heteroclitus: LCE [Kawaguchi 2005]; Low choriolytic enzyme [Kawaguchi 2005, Kawaguchi 2010]; FLCE [Kawaguchi 2010]

Protein in Anguilla japonica: studied in [Sano 2011]
Natural substrates and products in Anguilla japonica: egg envelope digestion: by electron microscopy it is shown that the egg envelope becomes swollen after treatment with the purified EHE. The EHE cleavage sites on the zona pellucida (ZP) protein of the egg envelope are located in the N-terminal repeat regions [Sano 2011]
Substrates and products in Anguilla japonica: GSKGSDETFH + H2O -> GSKGS + DETFH [Sano 2011]; RPTFGRPGIT + H2O -> RPTFG + RPGIT [Sano 2011]; RPTIGRPGFT + H2O -> RPTIG + RPGFT [Sano 2011]; RPTLGEPTHT + H2O -> RPTLG + EPTHT [Sano 2011]; RPTLGGPKGS + H2O -> RPTLG + GPKGS [Sano 2011]
Source tissue in Anguilla japonica: embryo [Sano 2011]
Names used in Anguilla japonica: EHE (contains several isoenzymes) [Sano 2011]

Protein in no activity in Hippocampus abdominalis: studied in [Kawaguchi 2016]
Function in no activity in Hippocampus abdominalis: evolution (only gene expression of high choriolytic enzyme (HCE) and not of low choriolytic enzyme (LCE),is detected. The seahorse LCE gene is pseudogenized during evolution) [Kawaguchi 2016]
Source tissue in no activity in Hippocampus abdominalis: embryo (optic cups stage) [Kawaguchi 2016]
Names used in no activity in Hippocampus abdominalis: LCE [Kawaguchi 2016]; Low choriolytic enzyme [Kawaguchi 2016]

Protein in Rhabdoblennius nitidus: studied in [Sano 2019]
Function in Rhabdoblennius nitidus: physiological function (the egg envelope is cooperatively solubilized by high choriolytic enzyme (HCE) and low choriolytic enzyme (LCE). High choriolytic enzyme swells the intact egg envelope, and then low choriolytic enzyme solubilizes the swollen envelope. The lower expression level of LCE but also different components of the egg-envelope protein result in an inefficient hatching enzyme/egg-envelope digestion system in this species) [Sano 2019]
Expression in Rhabdoblennius nitidus: down-regulated (hatching enzyme genes from Rhabdoblennius nitidus are more weakly expressed than those of the other three noncaregiving fishes, with the low choriolytic enzyme gene barely expressed) [Sano 2019]
Names used in Rhabdoblennius nitidus: LCE [Sano 2019]; Low choriolytic enzyme [Sano 2019]

Protein in Morone saxatilis: studied in [Donato 2004]
Source tissue in Morone saxatilis: embryo [Donato 2004]
Application in Morone saxatilis: molecular biology (putative embryonic seCL148 product is most closely related to medaka choriolysin L) [Donato 2004]

References:
[Yasumasu 1989] Yasumasu, S.; Iuchi, I.; Yamagami, K. Isolation and some properties of low choriolytic enzyme (LCE), a component of the hatching enzyme of the teleost, Oryzias latipes (1989), J. Biochem., 105, 212-218.
[Yasumasu 1992a] Yasumasu, S.; Katow, S.; Hamazaki, T.S.; Iuchi, I.; Yamagami, K. Two constituent proteases of a teleostean hatching enzyme: concurrent syntheses and packaging in the same secretory granules in discrete arrangement (1992), Dev. Biol., 149, 349-356.
[Yasumasu 1992b] Yasumasu, S.; Yamada, K.; Akasaka, K.; Mitsunaga, K.; Iuchi, I.; Shimada, H.; Yamagami, K. Isolation of cDNAs for LCE and HCE, two constituent proteases of the hatching enzyme of Oryzias latipes, and concurrent expression of their mRNAs during development (1992), Dev. Biol., 153, 250-258.
[Kawaguchi 2005] Kawaguchi, M.; Yasumasu, S.; Shimizu, A.; Hiroi, J.; Yoshizaki, N.; Nagata, K.; Tanokura, M.; Iuchi, I. Purification and gene cloning of Fundulus heteroclitus hatching enzyme. A hatching enzyme system composed of high choriolytic enzyme and low choriolytic enzyme is conserved between two different teleosts, Fundulus heteroclitus and medaka Oryzias latipes (2005), FEBS J., 272, 4315-4326.
[Donato 2004] Donato, D.M.; Hiramatsu, N.; Arey, K.M.; Hiramatsu, K.; Kennedy, A.M.; Morton, C.L.; Hara, A.; Sullivan, C.V. Atresia in temperate basses: cloning of hatching enzyme (choriolysin) homologues from atretic ovaries (2004), Fish Physiol. Biochem., 28, 329-330.
[Yasumasu 2004] Yasumasu, S.; Yamagami, K. Choriolysin L (2004), Handbook Of Proteolytic Enzymes(Barrett,A. J. ,Rawlings,N. D. ,Woessner,J. F. ,Eds. )Academic Press, 1, 623-625.
[Kawaguchi 2006] Kawaguchi, M.; Yasumasu, S.; Hiroi, J.; Naruse, K.; Inoue, M.; Iuchi, I. Evolution of teleostean hatching enzyme genes and their paralogous genes (2006), Dev. Genes Evol., 216, 769-784.
[Kawaguchi 2010] Kawaguchi, M.; Yasumasu, S.; Shimizu, A.; Sano, K.; Iuchi, I.; Nishida, M. Conservation of the egg envelope digestion mechanism of hatching enzyme in euteleostean fishes (2010), FEBS J., 277, 4973-4987.
[Sano 2011] Sano, K.; Kawaguchi, M.; Yoshikawa, M.; Kaneko, T.; Tanaka, T.; Iuchi, I.; Yasumasu, S. Hatching enzyme of Japanese eel Anguilla japonica and the possible evolution of the egg envelope digestion mechanism (2011), FEBS J., 278, 3711-3723.
[Yasumasu 2010] Yasumasu, S.; Kawaguchi, M.; Ouchi, S.; Sano, K.; Murata, K.; Sugiyama, H.; Akema, T.; Iuchi, I. Mechanism of egg envelope digestion by hatching enzymes, HCE and LCE in medaka, Oryzias latipes (2010), J. Biochem., 148, 439-448.
[Kawaguchi 2016] Kawaguchi, M.; Nakano, Y.; Kawahara-Miki, R.; Inokuchi, M.; Yorifuji, M.; Okubo, R.; Nagasawa, T.; Hiroi, J.; Kono, T.; Kaneko, T. An evolutionary insight into the hatching strategies of pipefish and seahorse embryos (2016), J. Exp. Zool. B Mol. Dev. Evol., 326, 125-135 .
[Sano 2019] Sano, K.; Yokoyama, R.; Kitano, T.; Takegaki, T.; Kitazawa, N.; Kaneko, T.; Nishino, Y.; Yasumasu, S.; Kawaguchi, M. Male parental assistance in embryo hatching of barred-chin blenny Rhabdoblennius nitidus (2019), J. Exp. Zool. B Mol. Dev. Evol., 332, 81-91 .